Porphyrin and chlorophyll metabolism in Saccharomyces cerevisiae S288C
Subsystem of Dikicioglu2018 - Genome-scale metabolic model of Saccharomyces cerevisiae including comprehensive iron metabolism network (BioModels MODEL1709260000), a genome-scale metabolic model of Saccharomyces cerevisiae S288C. It holds 17 reactions and 19 genes.
The model assigns no subsystems; reactions are grouped by the KEGG pathway of their KEGG reaction, so a group may be only a fragment of its pathway.

- ATP + L-glutamate + tRNA(Glu), cytoplasmic => AMP + diphosphate + Glu-tRNA(Glu) in the cytoplasm. glutamyl-tRNA synthetase, encoded by GUS1.
- ATP + L-glutamate + tRNA(Glu), mitchondrial => AMP + diphosphate + Glu-tRNA(Glu) in the mitochondrion. glutamyl-tRNA synthetase, encoded by MSE1. PMID 7607232.
- 2 5-aminolevulinate => H+ + 2 H2O + porphobilinogen in the cytoplasm. porphobilinogen synthase, encoded by HEM2.
- 3 oxygen + 2 protoporphyrinogen => 6 H2O + 2 protoporphyrin in the mitochondrion. protoporphyrinogen oxidase, encoded by HEM14.
- ironII + protoporphyrin => ferroheme b + 2 H+ in the mitochondrion. ferrochelatase, encoded by HEM15.
- farnesyl diphosphate + ferroheme b + H2O => diphosphate + heme o in the mitochondrion. Heme O synthase, encoded by COX10. PMID 11788607.
- ferroheme b => hemeC in the mitochondrion. hemeC biosynthesis, encoded by CYC3. PMID 15576047, 22554985.
- ferroheme b => hemeC1 in the mitochondrion. hemeC1 biosynthesis, encoded by YYKL087C. PMID 15576047, 22554985.
- ironII + sirohydrochlorin => 3 H+ + siroheme in the cytoplasm. sirohydrochlorin ferrochetalase, encoded by MET8. PMID 11980703.
- preuroporphyrinogen => H2O + uroporphyrinogen III in the cytoplasm. uroporphyrinogen-III synthase, encoded by HEM4.
- 4 H+ + uroporphyrinogen III => 4 CO2 + coproporphyrinogen III in the cytoplasm. uroporphyrinogen decarboxylase (uroporphyrinogen III), encoded by HEM12.
- coproporphyrinogen III + 2 H+ + oxygen => 2 CO2 + 2 H2O + protoporphyrinogen in the cytoplasm. coproporphyrinogen oxidase (O2 required), encoded by HEM13.
- 2 S-adenosyl-L-methionine + uroporphyrinogen III => H+ + precorrin-2 + 2 S-adenosyl-L-homocysteine in the cytoplasm. uroporphyrinogen methyltransferase, encoded by MET1.
- oxygen [cytoplasm] + 4 H+ [cytoplasm] + 4 ironII [cytoplasm] => 4 ironIII [mitochondrion] + 2 H2O [mitochondrion]. mitochondrial ironII chaperone, encoded by YFH1.
- H+ + L-glycine + succinyl-CoA + 1e-14 pyridoxine => 5-aminolevulinate + CO2 + CoA + 1e-14 pyridoxine in the mitochondrion. 5-aminolevulinate synthase, encoded by HEM1.
- 4e-14 copperI [cytoplasm] + 4 ironII [cell envelope] + 4 H+ [cell envelope] + oxygen [cell envelope] => 4 ironIII [cell envelope] + 4e-14 copperI [cytoplasm] + 2 H2O [cell envelope]. multicopper oxidase, encoded by FET3 and CCC2 and ATX1.
- 4e-14 copperI + 4 ironII + 4 H+ + oxygen => 4 ironIII + 2 H2O + 4e-14 copperI in the vacuole. multicopper oxidase, encoded by FET5. PMID 9413439.

Genes: HEM1, HEM13, HEM15, GUS1, MSE1, COX10, HEM2, HEM14, MET8, HEM12, MET1, HEM4, FET3, CCC2, ATX1, YFH1, FET5, CYC3, YYKL087C